ALOX12 (Homo sapiens): relations recorded in HumanCyc
Pathway Commons derived these pairs by rule from the database's reactions. Any PMIDs belong to those reactions, and may not test the pair.

ALOX12 catalyses a step that follows the step catalysed by ENPP2 [PMID 14998370, 27245907]; FAAH [PMID 2217179, 2318885, 2377602, 8334154, 9122178, 9822713 and 7 more]; FAAH2 [PMID 12958179, 17015445, 25036362]; GDE1 [PMID 10760272, 27245907]; NAPEPLD [PMID 16527816, 27245907].